A KEGG ortholog group

Pathways
* Nonribosomal peptide structures (map01054)

Functional classification
* KEGG Orthology (KO) > Brite Hierarchies > Protein families: metabolism > Polyketide biosynthesis proteins
* Polyketide biosynthesis proteins > Polyketide synthase (PKS) > PKS-NRPS hybrid > Bacterial type (modular) > Microcystin synthetase

The ortholog described above: microcystin synthetase protein McyE
KEGG ortholog K16129
Symbol: mcyE

References
* Tillett D et al. Structural organization of microcystin biosynthesis in Microcystis aeruginosa PCC7806: an integrated peptide-polyketide synthetase system. Chem Biol 7:753-64 (2000) doi:10.1016/S1074-5521(00)00021-1
